STAG1: pathway-derived functional interactions
Reactome functional interaction network. Organism: Homo sapiens.

- STAG1 acts on and is acted on by [catalysis, same complex, same reaction, shared input] H4C1.
- STAG1 acts on and is acted on by [catalysis, same complex, shared input] H2AX, H3-4, RAD21, REC8, SMC1A, SMC1B, SMC3, STAG2, STAG3, SYCP2, SYCP3.
- STAG1 is acted on by [catalysis, same complex, shared input] ATR, BRCA1, PLK1.
- STAG1 is acted on by [catalysis] CCNB1, CCNB2, CDK1, EID3, ESCO1, ESCO2, ESPL1, NSMCE1, NSMCE2, NSMCE3, NSMCE4A, SMC5, SMC6.
- STAG1 is functionally linked, without direction, to [same complex, same reaction, shared input] ESR1.
- STAG1 is functionally linked, without direction, to [same complex, shared input] ACD, AHCTF1, AURKB, B9D2, BIRC5, BUB1, BUB1B, BUB3, CDC20, CDCA5, CDCA8, CENPA, CENPC, CENPE, CENPF, CENPH, CENPI, CENPK, CENPL, CENPM, CENPN, CENPO, CENPP, CENPQ, CENPS, CENPT, CENPU, CKAP5, CLASP1, CLASP2, CLIP1, DIDO1, DSN1, DYNC1H1, DYNC1I1, DYNC1I2, DYNC1LI1, DYNC1LI2, DYNLL1, DYNLL2, ERCC6L, FKBP6, FOSB, HSPA2, INCENP, ITGB3BP, JUND, KIF18A, KIF2A, KIF2B, KIF2C, KNL1, KNTC1, LMNA, LMNB1, MAD1L1, MAD2L1, MAPRE1, MAU2, MIS12, NDC80, NDE1, NDEL1, NIPBL, NSL1, NUDC, NUF2, NUP107, NUP133, NUP160, NUP37, NUP43, NUP85, NUP98, PAFAH1B1, PDS5A, PDS5B, PMF1, POT1, PPP1CC, RANBP2, RANGAP1, RCC2, RPS27, SEC13, SEH1L, SGO1, SGO2, SKA1, SKA2, SPC24, SPC25, SPDL1, SUN1, SUN2, SYCE1, SYCE2, SYCE3, SYCP1, SYNE1, SYNE2, TAOK1, TERF1, TERF2, TERF2IP, TEX12, TINF2, UBE2I, WAPL, XPO1, ZW10, ZWILCH, ZWINT.
- STAG1 is functionally linked, without direction, to [same reaction] EP300, H2AC6, H3-3A, H3C1, H3C15, NCOA3.
- STAG1 is functionally linked, without direction, to [shared input] SUMO1.